# Mitotic checkpoint complex

Organism: Homo sapiens
Source: CORUM
Purification: anti bait coimmunoprecipitation; molecular sieving; pull down
Reference: PMID 11535616

MCC inhibitory activity is 3,000-fold greater than that of recombinant MAD2,MCC is not generated from kinetochores, as it is also present and active in interphase cells.

Subunits (4):
- BUB1B (BUB1 mitotic checkpoint serine/threonine kinase B): Mitotic checkpoint serine/threonine-protein kinase BUB1 beta
- BUB3 (BUB3 mitotic checkpoint protein): Mitotic checkpoint protein BUB3
- CDC20 (cell division cycle 20): Cell division cycle protein 20 homolog
- MAD2L1 (mitotic arrest deficient 2 like 1): Mitotic spindle assembly checkpoint protein MAD2A

Synonyms: APC/C inhibitory factor; MCC complex
Functions: cell cycle checkpoint signaling
